EC 1.6.2.5: NADPH--cytochrome-c2 reductase

Reaction catalysed:
- 2 Fe(III)-[cytochrome c2] + NADPH = 2 Fe(II)-[cytochrome c2] + NADP(+) + H(+)
Class: Oxidoreductases (EC 1.-.-.-) > Acting on NADH or NADPH (EC 1.6.-.-) > With a heme protein as acceptor (EC 1.6.2.-)
Rhea reactions: 2 Fe(III)-[cytochrome c2] + NADPH = 2 Fe(II)-[cytochrome c2] + NADP(+) + H(+) (RHEA:15237)
